SRA1: pathway-derived functional interactions
Reactome functional interaction network. Organism: Homo sapiens.

- SRA1 acts on and is inhibited (-) by [activation, inhibition] JUN, RELA, SP1.
- SRA1 is functionally linked, without direction, to [same complex, shared input] DDX17, ESR1, NCOA2, RXRA.
- SRA1 is inhibited by (-) [inhibition, same complex, shared input] PPARA.